pimagedine
Cavia porcellus, Comparative Toxicogenomics Database, MeSH C004479

Pimagedine results in decreased activity of protein:
- AOC1 (PMID 11445272)
